MIR301A (microRNA 301a)
Signalling relations curated in SPIKE. Organism: Homo sapiens.

- Downstream: MIR301A inhibits (-) NKRF by mrna stability [Ma 2011, PMID 21502305]